Subunit: PRMT5
Organism: Homo sapiens

Complexes listed under this subunit:
PRMT5, RIOK1 [PDB; PDB:7boc]
PRMT5 complex: PRMT5 [CORUM; PMID 11152681]
CAPG-PRMT5 complex: PRMT5, CAPG [CORUM; PMID 29721098]
COPRS-PRMT5 complex: PRMT5, COPRS [CORUM; PMID 18404153]
AJUBA-PRMT5-SNAI1 complex: PRMT5, SNAI1, AJUBA [CORUM; PMID 18347060]
COPRS-PRMT5-RUNX1-CBFB complex: PRMT5, RUNX1, CBFB, COPRS [CORUM; PMID 22193545]
20S methyltransferase core complex: PRMT5, CLNS1A [CORUM, Compleat; PMID 11713266]
PRMT5 x4, WDR77 x4 [PDB, hu.MAP2; PDB:6v0p, PDB:6rlq, PDB:5c9z, PDB:9mgr, PDB:6ugh, PDB:7s1p, PDB:9mgm, PDB:4x60]
PRMT5 methylosome complex, COPR5 variant: PRMT5 x4, WDR77 x4, COPRS x4 [ComplexPortal; PMID 21081503, 14755292, 34358446, 33624332; PDB:7BOC, PDB:6CKC, PDB:5c9z, PDB:4X63]
PRMT5 methylosome complex, RIOK1 variant: PRMT5 x4, WDR77 x4, RIOK1 x4 [ComplexPortal, PDB, hu.MAP2; PMID 21081503, 14755292, 34358446; PDB:5c9z, PDB:7BOC, PDB:6V0N, PDB:6CKC, PDB:4X63, PDB:6v0n]
MEP50-PRMT5-ICLN complex: PRMT5 x4, CLNS1A x4, WDR77 x4 [CORUM, Compleat, ComplexPortal, PDB, hu.MAP2; PMID 21081503, 14755292, 11756452, 34358446, 12972618; PDB:4x61, PDB:5c9z, PDB:6V0O, PDB:4X63, PDB:4x60, PDB:5emm, PDB:6CKC, PDB:5eml]